KEGG_BIOSYNTHESIS_OF_ALKALOIDS_DERIVED_FROM_SHIKIMATE_PATHWAY
Arabidopsis thaliana, PlantGSEA

Biosynthesis of alkaloids derived from shikimate pathway

NA

Authors: Liming Lai and Xijin Ge
Collection: KEGG

Genes (174):
4CL1, 4CL2, 4CL3, 4CL5, AAS, ACLA-1, ACLA-2, ACLA-3, ACLB-1, ACLB-2, ACO1, ACO2, ACO3, ACOS5, ADCL, ASA1, ASA2, ASB1, AT1G12230, AT1G20480, AT1G22410, AT1G24807, AT1G24909, AT1G48860, AT1G50110,
AT1G54220, AT1G56190, AT1G74010, AT2G04400, AT2G20420, AT2G34590, AT2G45290, AT2G45300, AT3G04050, AT3G13930, AT3G25960, AT3G49160, AT3G50520, AT3G52990, AT3G55410, AT3G55650, AT3G55810, AT3G55870, AT3G60750, AT4G02610, AT4G05160, AT4G16155, AT4G26390, AT4G26910, AT5G08300,
AT5G08570, AT5G14590, AT5G23250, AT5G28237, AT5G36160, AT5G42740, AT5G48220, AT5G55070, AT5G56350, AT5G57890, AT5G58330, AT5G63680, AT5G65750, AT5G66120, ATBCAT-5, ATCS, BCAT-2, BCAT3, BCAT4, BCAT7, c-NAD-MDH1, c-NAD-MDH2, c-NAD-MDH3, C4H, cICDH,
CM1, CM2, CM3, CSY1, CSY2, CSY3, CSY5, CYP98A3, CYP98A8, CYP98A9, DHS1, DHS2, E1 ALPHA, EMB1144, EMB3003, ENO1, FBA1, FBA2, FBA4, FBA5, FBA6, FBA7, FBA8, GAPA, GAPA-2,
GAPB, GAPC1, GAPC2, GAPCP-1, GAPCP-2, HKL3, HXK1, HXK2, HXK3, IAR4, ICDH, IDH-III, IDH-IV, IDH-V, IDH-VI, IDH1, IDH2, iPGAM1, iPGAM2, LOS2, LPD1, LTA3, MAB1, MDH, MEE32,
mMDH1, mMDH2, mtLPD1, mtLPD2, NAD-ME2, NADP-ME1, NADP-ME2, NADP-ME3, NADP-ME4, PAI1, PAI2, PAI3, PAL1, PAL2, PAL3, PAL4, PDE345, PDH-E1 ALPHA, PDH-E1 BETA, PFK1, PFK3, PFK4, PFK5, PFK6, PFK7,
PGI1, PGK, PGK1, PKP-BETA1, PKp3, PMDH1, PMDH2, SDH1-1, SDH1-2, SDH2-1, SDH2-2, SDH2-3, SK1, SK2, SS2, SS3, TAT7, TRA2, TRP1, TSA1, TSB1, TSB2, TSBtype2, TYRDC
